Regulated entity: MPRIP
Type: protein
Organism: Homo sapiens
Identifier: Q6WCQ1
Protein name: Myosin phosphatase Rho-interacting protein

Curated causal relations that act on it:
RIPK1 (Receptor-interacting serine/threonine-protein kinase 1) up-regulates the activity of MPRIP by phosphorylation.
  Evidence (PMID 24653026; Homo sapiens): Under such conditions, RIP1 phosphorylates and activates RIP3, which in turn phosphorylates its downstream substrate MLKL, leading to plasma membrane rupture and necrosis( xref ).

PPM1B (Protein phosphatase 1B) down-regulates the activity of MPRIP by dephosphorylation.
  Evidence (PMID 25751141; Homo sapiens): Ppm1b prevents Rip3 auto-activation in resting cells. Together, these data demonstrate that Ppm1b dephosphorylates Rip3 and thus negatively regulates TNF induced necroptosis in L929 cells.

ROCK1 (Rho-associated protein kinase 1) down-regulates MPRIP by phosphorylation.
  Evidence (PMID 17761936; Homo sapiens): Enhanced rho kinase activity induces endothelial barrier dysfunction by a contractile mechanism via inactivation of myosin phosphatase (mp)..